Pathway figure: Tumor-associated neutrophil oncogenic mechanisms
Paper: Therapeutic potential of tumor-associated neutrophils: dual role and phenotypic plasticity. Yanting Zhou, et al. Signal Transduct Target Ther. 2025;10(NA). PMC12134342, F3
Candidate Homo sapiens genes, from OCR of the figure and alias matching: SPP1, MPO, S100A8, FAM3C, JAK2, IRS1, STAT3, ICAM1, ZEB1

Caption: Tumor-associated neutrophil oncogenic mechanisms. TANs can promote tumor progression through many mechanisms, including inducing tumorigenesis, proliferation, and recurrence; enhancing tumor invasion and metastasis; and fostering angiogenesis. a Tumorigenesis, proliferation, and recurrence. TANs can expel NETs, wherein NE and MMP-9 can degrade laminin, activate α3β1 integrin signaling, or directly release oxylipins to awaken dormant cancer cells. The release of ROS, NO, and MPO by N2 TANs can induce DNA damage. The S100A8/A9 protein secreted by TANs can promote the release of MPO and oxylipins; therefore, tumor progression can be inhibited by targeting S100A8/A9. NE derived from TANs mediates the degradation of IRS-1 in the endosomes of tumor cells and promotes tumor proliferation by regulating the PI3K/Akt signaling pathway. b Tumor invasion and metastasis. TANs promote tumor cell proliferation and distant metastasis through the JAK2/STAT3 signaling pathway. N2 TANs can enhance distant metastasis and PD-L1 expression in tumor cells through the IL-10/c-Met/STAT3 signaling pathway, thereby promoting the polarization of TANs toward the N2 phenotype. FAM3C released by TANs promotes EMT through the JNK-ZEB1/Snail signaling pathway. The secretion of MMP-9, VEGFA, IL-12, and TNF-α in TANs can also promote LMNs and premetastatic niches. Tumor cells promote the expression of β2-integrin in neutrophils by secreting IL-8, which, in turn, binds to ICAM-1 and promotes the transendothelial migration of CTCs. One of the therapeutic directions is to target pathways that promote tumor metastasis via TANs. c Angiogenesis. TANs produce NETs and factors such as VEGF, NE, and MMP-9, accompanied by the hydrolysis of Tsp-1 by NE, to drive tumor angiogenesis. (Abbreviations: NE neutrophils elastase, NETs neutrophil extracellular traps, MMP matrix metalloproteinase, MPO myeloperoxidase, LNM lymph node metastasis, IRS-1 insulin receptor substrate-1, c-Met cellular-mesenchymal epithelial transition factor, JNK c-Jun N-terminal kinase, ZEB1 zinc finger E-box binding homeobox 1, Tsp-1 thrombospondin-1.)
